LARP1 (La ribonucleoprotein domain family, member 1)
Signalling relations curated in SPIKE. Organism: Homo sapiens.

- Upstream: ATM regulates (effect not stated) LARP1 by phosphorylation [Matsuoka 2007, PMID 17525332]
- Upstream: MYC activates (+) LARP1 by transcription regulation. MYC putative target genes [Zeller 2006, PMID 17093053]
- Interacts with: YWHAZ (Y2H) [PMID 15161933, 17145710]; YWHAG (Y2H) [PMID 15324660, 17145710]; YWHAB (Y2H) [PMID 15324660, 17145710]; SEPTIN6 (Y2H) [PMID 16189514]; AURKB (Y2H) [PMID 16179162]; EIF1B (Y2H) [PMID 17145710]; YWHAQ (Y2H) [PMID 15324660, 17145710]; LARP1 (Y2H) [PMID 16189514]; LARP1 (Y2H) [PMID 16189514]